Soybean High Density ‘Forrest’ by ‘Williams 82’ SNP-Based Genetic Linkage Map Identifies QTL and Candidate Genes for Seed Isoflavone Content
The Soybean High Density ‘Forrest’ by ‘Williams 82’ SNP-Based Genetic Linkage Map Identifies QTL and Candidate Genes for Seed Isoflavone Content. Dounya Knizia, et al. Plants (Basel). 2021 Oct;10(10):2029. PMC8541105, F4

Seed isoflavone metabolic pathway in soybean with identified candidate genes (Vadivel et al., 2010). PAL, phenylalanine ammonia lyase; C4H, cinnamate 4-hydroxylate; 4CL, 4-coumarate-CoA ligase; CHS, chalcone synthase; CHR, chalcone reductase; CHI, chalcone isomerase; IFS, 2-hydroxyisoflavanone synthase; 2HID, 2-hydroxyisoflavanone dehydratase; IOMT, isoflavone O-methyltransferase; UGT, uridine diphosphate glycosyltransferase; MT, malonyltransferase; I2′H, Isoflavone 2′-hydroxylase; 2HDR, 2′-hydroxydaidzein reductase; F3H, flavanone-3-hydroxylase; F3′5′H, flavonoid 3′5′-hydroxylase; DHM, dihydromyricetin; PTS, pterocarpan synthase; 3,9 DPO, 3,9-dihydroxypterocarpan 6a-monooxygenase; G4DT, glycinol 4-dimethylallyltransferase; G2DT, glycinol 2-dimethylallyltransferase; GS, glyceollin synthase.
